thbs3a (ZFIN:ZDB-GENE-020708-3)
GO-CAM causal activity model. Organism: Danio rerio.

Annotated activities:
- thbs3a acts causally upstream of or within mesenchymal to epithelial transition [PMID 28701377]
- thbs3a acts causally upstream of or within somite development [PMID 28701377]